Class: protein

Ligands:
- opicinumab (antibody, binding, selective; pEC50 10.0; human)

Target: leucine rich repeat and Ig domain containing 1
Family: Reticulons and associated proteins
Genes: human LINGO1; mouse Lingo1; rat Lingo1